CLL;MDS
Organism: Homo sapiens
Source: CancerGeneCensus, tumour types somatic

Members (3):
- SRSF2, U2AF1, ZRSR2